Organism: Bacillus subtilis 168
Source: DBTBS 4.1

Genes; Synonyms; Direction; Genome position; function, COG ID and conserved groups, where given
cotV; -; 1251631..1252017
cotW; -; 1251273..1251590
cotX; -; 1250656..1251174
Operon evidence: Northern blotting (1.6 kb transcript)
Reference: Zhang J, et al. (1994), Zhang J, et al. (1993)
Comments: The internal promoter in front of cotX leads to a 0.6 kb transcript.
Binding factor
Regulation; Location; Absolute position; Binding seq.(cis-element); Experimental evidence
GerE; Positive; -53:-32; 1252073..1252094; AAATTGGTTATTTTTATTATTC
Zhang J, et al. (1994): FT RO
SigK; Promoter; -42:+6; 1252036..1252083; TTTTATTATTCCGCTCTGCACCCCATTTGCATTATATAGAGTATGGAT
Zhang J, et al. (1994): NB PE DB RO
GerE; Positive; -70:-50; 1251245..1251265; TAAAAAATAGGGTTCTTCATC
Zhang J, et al. (1994): FT RO
GerE; Positive; -50:-32; 1251227..1251245; CAGGATATATGACTCAGTC
Zhang J, et al. (1994): FT RO
SigK; Promoter; -43:+5; 1251191..1251238; TATGACTCAGTCAAAATAAGAGGCTCGCTCATTTAATAACAGTAAAAG
Zhang J, et al. (1994): NB PE DB RO
SpoIIID; Negative; -35:-7; 1251201..1251230; AGTCAAAATAAGAGGCTCGCTCATTTAATA
Ichikawa H, et al. (2000): GS FT
Terminator sequence; Absolute position; Position from stop codon; Free energy [kcal/mol]
Downstream of
TAAAAGCAGAGCTAAAAACGCTCTGCTTTTTCTTATTTTCC >>>>>>> <<<<<<<
cotX

Regulated operon: cotVWX
